Text mining of the figure suggests these Homo sapiens genes: PGK1, RPL15, RP1, EIF4A1

Caption: The PPI sub-networks associated with photosystem (green), cellular response to stress (red) and ribosome pathway (cyan) were shown.
Paper: Identification and molecular characterization of the alternative spliced variants of beta carbonic anhydrase 1 (βCA1) from Arabidopsis thaliana. Jinyu Shen, et al. PeerJ. 2021;9:e12673. PMC8710251, F5
Pathway figure: PPI of Arabidopsis BCA1.4 interacting proteins
